Causal activity model. Organism: Homo sapiens.

1. G protein-coupled receptor activity, enabled by CASR [PMID 38632411]
   input: GNAQ [PMID 38632411]; GNAI1 [PMID 38632411]
   occurs in: plasma membrane (part of parathyroid gland) [PMID 26386835]
   part of: intracellular calcium ion homeostasis [PMID 38632411]
   small-molecule activator (+): calcium(2+) (located in extracellular region)
   directly positively regulates (+) step 3 (GNAQ G protein activity) [PMID 37963465]; step 2 (GNAI1 G protein activity) [PMID 38632411]
2. G protein activity, enabled by GNAI1 [PMID 15331768]
   occurs in: plasma membrane (part of parathyroid gland) [PMID 23027904]
   part of: negative regulation of hormone secretion [PMID 38632411]
   indirectly negatively regulates (-) step 4 (PTH hormone activity) [PMID 15331768]
3. G protein activity, enabled by GNAQ [PMID 37991948]
   occurs in: plasma membrane (part of parathyroid gland) [PMID 19001095]
   part of: negative regulation of hormone secretion [PMID 38632411]
   indirectly negatively regulates (-) step 4 (PTH hormone activity) [PMID 37991948]
4. hormone activity, enabled by PTH [PMID 35932760]
   input: PTH1R [PMID 35932760]
   occurs in: extracellular region [PMID 4509319]
   part of: renal phosphate excretion [PMID 9797718]
   directly positively regulates (+) step 5 (PTH1R parathyroid hormone receptor activity) [PMID 35932760]
5. parathyroid hormone receptor activity, enabled by PTH1R [PMID 19674967]
   input: GNAS [PMID 35932760]
   occurs in: plasma membrane (part of proximal tubule) [PMID 19674967]
   part of: G protein-coupled receptor signaling pathway (part of renal phosphate excretion) [PMID 27160269]
   directly positively regulates (+) step 6 (GNAS G protein activity) [PMID 19674967]
6. G protein activity, enabled by GNAS [PMID 10200251]
   occurs in: plasma membrane (part of proximal tubule) [GO_REF:0000052]
   part of: renal phosphate excretion [GO_REF:0000024]
   indirectly negatively regulates (-) step 7 (NHERF1 protein-membrane adaptor activity) [PMID 10200251]
7. protein-membrane adaptor activity, enabled by NHERF1 [GO_REF:0000033]
   input: SLC34A1 [PMID 19794105]
   occurs in: apical plasma membrane (part of proximal tubule) [PMID 22855531]
   part of: renal phosphate ion absorption [PMID 18784102]
   directly positively regulates (+) step 8 (SLC34A1 sodium:phosphate symporter activity) [GO_REF:0000033]
8. sodium:phosphate symporter activity, enabled by SLC34A1 [PMID 9530108]
   occurs in: apical plasma membrane (part of proximal tubule) [PMID 26047794]
   part of: phosphate ion transport [PMID 8327470]
Other statements:
- extracellular region

Gene products: CASR, GNAI1, GNAQ, GNAS, NHERF1, PTH, PTH1R, SLC34A1

Model: PTH synthesis and delivery to proximal tubule inhibits renal phosphate ion absorption (Human)